A compound

## Properties
* Formula: C10H12N2O
* Exact mass: 176.0950
* Mol weight: 176.21

## Reactions
* Tryptamine + Reduced acceptor + Oxygen <=> this compound + Acceptor + H2O (R11912, EC 1.14.99.59)
* 4-Hydroxy-L-tryptophan <=> this compound + CO2 (R11932, EC 4.1.1.105)
* ATP + this compound <=> ADP + Norbaeocystin (R11933, EC 2.7.1.222)

## Pathways
* Indole alkaloid biosynthesis (map00901)
* Metabolic pathways (map01100)
* Biosynthesis of secondary metabolites (map01110)

## Modules
* Psilocybin biosynthesis, tryptophan => psilocybin (M00962)

The compound described above: 4-Hydroxytryptamine
KEGG compound C21762

## Cross-references
* CAS: 570-14-9
* PubChem: 354339112
